Reactions and enzymes of one metabolic pathway
1. (R)-3-[(carboxylmethyl)amino]butanoate + 2-oxoglutarate + dioxygen = (R)-3-{[carboxy(hydroxy)methyl]amino}butanoate + succinate + CO2
   enzyme: no enzyme assigned
   note: natural substrates
   ids: MetaCyc RXN-22658
2. (R)-3-{[carboxy(hydroxy)methyl]amino}butanoate + 2-oxoglutarate + dioxygen + H+ = (3R)-3-isocyanylbutanoate + succinate + CO2 + H2O
   enzyme: no enzyme assigned
   note: natural substrates
   ids: MetaCyc RXN-22659
3. crotonate + soluble [acyl-carrier protein] + ATP = crotonyl-[acp] + AMP + diphosphate
   enzyme: medium-chain acyl-CoA ligase (EC 6.2.1.2) [Homo sapiens ACSM2A, ACSM2B, ACSF2, ACSL3, ACSL6, ACSM1, ACSM3, ACSM4, ACSM5, ACSM6; Mus musculus Acsf2, Acsl3, Acsl6, Acsm1, Acsm2, Acsm3, Acsm4, Acsm5; Arabidopsis thaliana AAE11, AAE7]
   note: natural substrates, generic, protein
   ids: MetaCyc RXN-22660
4. crotonyl-[acp] + glycine + H2O = (R)-3-[(carboxylmethyl)amino]butanoate + soluble [acyl-carrier protein] + H+
   enzyme: (3R)-3-[(carboxylmethyl)amino]fatty acid synthase (EC 4.3.2.11)
   note: natural substrates, generic, protein
   ids: MetaCyc RXN-22663
5. L-lysine + holo-[L-lysyl-carrier protein] + ATP = L-lysyl-[L-lysyl-carrier protein] + AMP + diphosphate
   enzyme:  (EC 6.2.1.an)
   note: natural substrates, protein
   ids: MetaCyc RXN-22666
6. (3R)-3-isocyanylbutanoate + soluble [acyl-carrier protein] + ATP = (3R)-3-isocyanobutanoyl-[acp] + AMP + diphosphate
   enzyme: medium-chain acyl-CoA ligase (EC 6.2.1.2) [Homo sapiens ACSM2A, ACSM2B, ACSF2, ACSL3, ACSL6, ACSM1, ACSM3, ACSM4, ACSM5, ACSM6; Mus musculus Acsf2, Acsl3, Acsl6, Acsm1, Acsm2, Acsm3, Acsm4, Acsm5; Arabidopsis thaliana AAE11, AAE7]
   note: natural substrates, generic, protein
   ids: MetaCyc RXN-22664
7. L-lysyl-[L-lysyl-carrier protein] + (3R)-3-isocyanobutanoyl-[acp] + NADPH = (3R)-N-[(2S)-1-hydroxy-6-[(3R)-3-isocyanobutanamido]hexan-2-yl]-3-isocyanobutanamide + holo-[L-lysyl-carrier protein] + soluble [acyl-carrier protein] + NADP+
   enzyme:  (EC 2.3.1.dz)
   note: natural substrates, generic, protein
   ids: MetaCyc RXN-22665
Gene names in square brackets are Swiss-Prot proteins with that EC number.

Pathway: (3R)-N-[(2S)-1-hydroxy-6-[(3R)-3-isocyanobutanamido]hexan-2-yl]-3-isocyanobutanamide biosynthesis (MetaCyc pathway; reactions matched in BKMS-react)